Modulators of the microRNA biogenesis pathway via arrayed lentiviral enabled RNAi screening for drug and biomarker discovery
Modulators of the microRNA biogenesis pathway via arrayed lentiviral enabled RNAi screening for drug and biomarker discovery. David Shum, et al. Comb Chem High Throughput Screen. ;16(10):791-805. PMC3884689, F7

Biological classification of 497 nominated gene candidatesA) Network mapping using Ingenuity Pathway Analysis shows protein-protein interactions among the nominated gene candidates (blue) and known core components (bold red) or regulators of miRNA biogenesis (grey). B) Categorization of nominated gene candidates into functional classes based on the enrichment of Gene Ontology (GO) terms. The number of genes participating in each category were obtained from PANTHER classification system. C) Five gene clusters found within nominated candidates generated using the MiMI and MCODE analysis. D) Classification of nominated gene candidate into protein classes (PC) and enrichment determined using PANTHER classification system. E) Prominent pathways among nominated gene candidates determined at a p-value of < 0.05 and false discovery rate of 10% using the Metacore pathway analysis software.

Text mining of the figure suggests these Homo sapiens genes: GSTP1, XRN2, SMAD2, SMAD3, RXRA, MAPK14, NDUFB7, MYCN, UPF1, TGFBR1, DICER1, MAPK1, NONO, SMAD1, HNRNPR, ADAR, HSPA9, E2F1, RHOB, DNMT3B, EZH2, RUNX1, ACTN4, ATF3, SH3BP4, TP53, ZEB1, ATF4, HSPA2, DNMT1, HGS, BRCA1, RBBP7, UBE2V1, GRHL2, GEMIN4, HDAC1, ESR1, PTK2, SRPK1, SNRPA, OGDH, RPS7, DROSHA, NANOG, RIPK1, PITPNM2, RAF1, APAF1
Text mining of the figure suggests these Mus musculus genes: Gstp1, Xrn2, Smad2, Smad3, Rxra, Mapk14, Ndufb7, Mycn, Upf1, Tgfbr1, Dicer1, Mapk1, Nono, Smad1, Hnrnpr, Adar, Hspa9, E2f1, Rhob, Dnmt3b, Gars1, Ezh2, Runx1, Actn4, Atf3, Sh3bp4, Zeb1, Atf4, Hspa2, Dnmt1, Hgs, Brca1, Rbbp7, Ube2v1, Grhl2, Gemin4, Hdac1, Esr1, Ptk2, Srpk1, Snrpa, Ogdh, Rps7, Drosha, Nanog, Ripk1, Pitpnm2, Raf1, Apaf1
